# POLM
Organism: Homo sapiens
Identifier: Q9NP87
Protein name: DNA-directed DNA/RNA polymerase mu

Regulation collected from pathway and interaction resources:
- CDK2 (Cyclin-dependent kinase 2) acts on POLM [ELM, PhosphoSite, iPTMnet; PMID 23933132, 31138645]
- CCNA2+CDK2 complex inhibits POLM [SIGNOR; PMID 23933132]
- Phosphorylation at Ser12 by CDK2 [SIGNOR; PMID 23933132]; CCNA2 [SIGNOR; PMID 23933132]
- Phosphorylation at Thr21 by CDK2 [SIGNOR; PMID 23933132]; CCNA2 [SIGNOR; PMID 23933132]
- Phosphorylation at Ser372 by CDK2 [PhosphoSite, SIGNOR; PMID 23933132]; CCNA2 [PhosphoSite, SIGNOR; PMID 23933132]
- Binding partners, no direction known: REV1 [SPIKE; PMID 15189446]; XRCC4 [SPIKE, Wang; PMID 12077346]; XRCC5+XRCC6 [SPIKE; PMID 12077346]

Intercellular roles and location: intracellular